Pathway figure: Metabolism of small, neutral amino acids including serine (Ser), glycine (Gly), and alanine (Ala)
Paper: Transporters at the Interface between Cytosolic and Mitochondrial Amino Acid Metabolism. Keeley G. Hewton, et al. Metabolites. 2021 Feb;11(2):112. PMC7920303, F3
Automatic matches of the figure's words to Homo sapiens gene names (unchecked): GPT2, SLC1A4, SLC1A5, PHGDH, MPC1, MPC2, SLC38A1, SLC38A2, PSAT1, SLC25A38, PSPH, VIT, SFXN1, SFXN3

Caption: Metabolism of small, neutral amino acids including serine (Ser), glycine (Gly), and alanine (Ala). Serine, glycine, and alanine are mainly transported by the plasma membrane transporters SLC38A1, SLC38A2, SLC1A4, and SLC1A5 or synthesized de novo by cytosolic and/or mitochondrial pathways. Sodium (Na+) gradients across the plasma membrane drive intracellular concentration of serine, glycine, and alanine. Serine is synthesized from 3-phosphoglycerate (3pg) through a three-step process involving 3-phosphoglycerate dehydrogenase (PHGDH), phosphoserine aminotransferase (PSAT1), and phosphoserine phosphatase (PSPH). Cytosolic serine is used for several metabolic pathways, including the transsulfuration pathway for de novo cysteine synthesis and folate-mediated one carbon metabolism (FOCM) involving serine hydroxymethyltransferase (SHMT) and methylenetetrahydrofolate dehydrogenases (MTHFD). FOCM occurs in both the cytosol and mitochondria and can produce glycine. In the cytosol, glycine is utilized for glutathione synthesis and purine synthesis (marked in red) and acts as a substrate for the methionine cycle important for methylation reactions. In the mitochondria, glycine can be cleaved by the glycine cleavage system (GCS) to provide one carbon unites for FOCM and is a substrate for δ-aminolevulinic acid (δ-ALA) synthesis. When GCS activity is low, mitochondrial glycine can lead to the accumulation of methylglyoxal. Components of FOCM, including 5,10-methylene-tetrahydrofolate (5,10-meTHF) and 10-formyl-tetrahydrofolate (10-formylTHF) can contribute to nucleotide biosynthesis (marked in dark blue and dark red, respectively). Mitochondrial serine import is facilitated by sideroflexin 1 and 3 (SFXN1/3), formate is transported by an unknown transport(er) mechanism, and glycine is imported by SLC25A38 and other transporters may be involved. Alanine is synthesized from pyruvate by cytosolic or mitochondrial glutamic-pyruvic transaminases (GPT) localized to the cytosol (GPT1) or mitochondria (GPT2). Pyruvate is imported into the mitochondria by the mitochondrial pyruvate carrier (MPC1/2) an obligate heterodimer. Alanine is exchanged between the cytosol and mitochondria by an unknown transporter. 10-formylTHF, 10-formyl-tetrahydrofolate; 3pg, 3-phosphoglycerate; 5,10-meeTHF, 5,10-methenyl-tetrahydrofolate; 5,10-meTHF, 5,10-methylene-tetrahydrofolate; 5-mTHF, 5-methyl-tetrahydrofolate; accoa, acetyl-coenzyme A; αKG, α-ketoglutarate; Ala, alanine; Cys, cysteine; δ-ALA, δ-aminolevulinic acid; DMG, dimethylglycine; Gap, glyceraldehyde 3-phosphate; Gluc, glucose; Gly, glycine; GSH, reduced glutathione; Homocys, homocysteine; Lac, lactate; Met, methionine; Oac, oxaloacetate; p-Pyr, 3-phosphopyruvate; p-Ser, phosphoserine; Pyr, pyruvate; SAH, S-adenosylhomocysteine; SAM, S-adenosylmethionine; Ser, serine; Succ-coa, succinyl-coenzyme A; THF, tetrahydrofolate.
